Organism: Mus musculus

Ligands in cell-cell communication lists:
1. Rb1 (Retinoblastoma-associated protein): listed by Ding 2016

Receptor: Prdm2